MNXR153629: 3-fumarylpyruvate fumarylhydrolase

Reaction: H(+) + pyruvate + fumarate = 3-fumarylpyruvate + H2O
Mass and charge balanced.
EC numbers: 3.7.1.-; 3.7.1.20 (3-fumarylpyruvate hydrolase); 3.7.1.5 (acylpyruvate hydrolase)

The same reaction in each source database:
- KEGG R01085 (3-fumarylpyruvate fumarylhydrolase): 3-Fumarylpyruvate + H2O <=> Fumarate + Pyruvate
- MetaCyc RXN-10445: 3-fumarylpyruvate + H2O => H+ + fumarate + pyruvate
- Rhea 26168: 3-fumarylpyruvate + H2O = fumarate + pyruvate + H(+)
- ModelSEED rxn00801 (3-fumarylpyruvate fumarylhydrolase; 3-Fumarylpyruvate acylhydrolase; 3-fumarylpyruvate hydrolase; R01085): H2O + 3-Fumarylpyruvate = Pyruvate + H+ + Fumarate
